Koduru2022 - Lactobacillus fermentum ATCC 14931 (BioModels MODEL2210190004): genome-scale metabolic model of Limosilactobacillus fermentum ATCC 14931
Publication: PMID 36476869, PMID 36476869
GEM reconstruction for Lactobacillus fermentum ATCC 14931

The model has 1031 reactions, 891 metabolites and 581 genes. Metabolites by compartment: cytoplasm 744, extracellular 147.

Subsystems (reactions, genes):
- Transport reactions: 154, 87
- Exchange: 132, 0
- Purine and pyrimidine metabolism: 125, 76
- Vitamin compounds metabolism: 94, 71
- Fatty acid biosynthesis: 67, 16
- Not in pathways: 48, 57
- Alternate carbon metabolism: 42, 32
- Cysteine and methionine metabolism: 27, 18
- Terpenoid compounds metabolism: 25, 18
- Aminoacyl-tRNA biosynthesis: 24, 25
- Phenylalanine, tyrosine and tryptophan biosynthesis: 22, 19
- Glycolysis / Gluconeogenesis: 21, 19
- Starch and sucrose metabolism: 21, 7
- Lysine biosynthesis: 18, 16
- Peptidoglycan biosynthesis: 16, 14
- Pyruvate metabolism: 15, 19
- Alanine, aspartate and glutamate metabolism: 15, 22
- Glycerophospholipid Metabolism: 13, 11
- Butanoate metabolism: 13, 14
- Glycerophospholipid metabolism: 12, 18
- Arginine and proline metabolism: 12, 12
- Valine, leucine and isoleucine degradation: 11, 10
- Glycine, serine and threonine metabolism: 11, 14
- Heterolactic fermentation: 11, 10
- Pentose phosphate pathway: 11, 13
- Histidine metabolism: 10, 9
- Other amino acid metabolism: 7, 6
- Propanoate metabolism: 7, 4
- Oxidative phosphorylation: 6, 15
- Arginine and Proline Metabolism: 6, 6
- Lipoteichoic acid biosynthesis: 5, 12
- Glutathione metabolism: 5, 6
- Valine, leucine and isoleucine biosynthesis: 4, 5
- Citrate cycle: 4, 4
- Polyketide sugar unit biosynthesis: 4, 1
- Molybdenum cofactor biosynthesis: 4, 7
- Biomass synthesis: 3, 0
- Benzoate degradation: 3, 2
- Wall teichoic acid biosynthesis: 2, 5
- Exchange and demand reactions: 1, 0

Biomass reaction biomass equation LPL specific: 1.075 CRB_LFE + 0.03247 DNA_LFE + 0.0002941 LTA_LFE + 1e-05 moldybdopterin guanine dinucleotide + 2.8339 PROT_LFE + 0.0015403 RNA_LFE + 27.2 ATP + 1e-05 Biotin + 1.8e-05 clpn_LFE + 0.0002 Coenzyme A + 27.2 H2O + 0.000164 lyspg_LFE + 0.0002 Nicotinamide adenine dinucleotide + 0.25283 peptido_LFE + 0.000625 pg_LFE + 1e-06 Pyridoxal 5'-phosphate + 1e-05 5,6,7,8-Tetrahydrofolate + 1e-05 Thiamine diphosphate + 0.0002 Undecaprenyl diphosphate => 27.2 ADP + 27.2 H+ + 27.2 Phosphate

Biomass reaction protein synthesis_LFE belonging to biomass version 6.0: 0.09719 L-Alanyl-tRNA(Ala) + 0.04006 L-Arginyl-tRNA(Arg) + 0.04306 L-Asparaginyl-tRNA(Asn) + 0.07372 L-Aspartyl-tRNA(Asp) + 0.306 ATP + 0.003966 L-Cysteinyl-tRNA(Cys) + 0.036055 L-Glutaminyl-tRNA(Gln) + 0.07338 L-Glutamyl-tRNA(Glu) + 0.0807 Glycyl-tRNA(Gly) + 2 GTP + 2.306 H2O + 0.02096 L-Histidyl-tRNA(His) + 0.0604 L-Isoleucyl-tRNA(Ile) + 0.07752 L-Leucyl-tRNA(Leu) + 0.06907 L-Lysine-tRNA (Lys) + 0.0271 L-Methionyl-tRNA (Met) + 0.033 L-Phenylalanyl-tRNA(Phe) + 0.0373 L-Prolyl-tRNA(Pro) + 0.04622 L-Seryl-tRNA(Ser) + 0.05754 L-Threonyl-tRNA(Thr) + 0.00742 L-Tryptophanyl-tRNA(Trp) + 0.03032 L-Tyrosyl-tRNA(Tyr) + 0.085 L-Valyl-tRNA(Val) => PROT_LFE + 0.306 ADP + 2 GDP + 2.306 H+ + 2.306 Phosphate + 0.09719 tRNA(Ala) + 0.04006 tRNA(Arg) + 0.04306 tRNA(Asn) + 0.07372 tRNA(Asp) + 0.003966 tRNA(Cys) + 0.109435 tRNA (Glu) + 0.0807 tRNA(Gly) + 0.02096 tRNA(His) + 0.0604 tRNA(Ile) + 0.07752 tRNA(Leu) + 0.06907 tRNA(Lys) + 0.0271 tRNA(Met) + 0.033 tRNA(Phe) + 0.0373 tRNA(Pro) + 0.04622 tRNA(Ser) + 0.05754 tRNA(Thr) + 0.00742 tRNA(Trp) + 0.03032 tRNA(Tyr) + 0.085 tRNA(Val)